Procyanidin B2 alleviates liver injury caused by cold stimulation through Sonic hedgehog signalling and autophagy
Procyanidin B2 alleviates liver injury caused by cold stimulation through Sonic hedgehog signalling and autophagy. Li Ma, et al. J Cell Mol Med. 2021 Aug;25(16):8015-8027. PMC8358862, F8

Scheme of the protective effects of PB2 on CS‐induced liver injury. A, Direct effects. PB2 induces autophagy activation and inhibits the Shh signalling pathway to alleviate inflammation and oxidative stress through inhibition of Txnip/NLRP3 as well as TLR4/NF‐κB, and activation of Nrf2/Keap1 and AMPK/GSK3β signalling pathways, which improves CS‐induced liver injury. B, Compensatory effects. Inhibition of the Shh signalling pathway may promote the compensatory effect of autophagy activation, thereby reducing the sensitivity of mice to CS. Inhibits the Shh signalling pathway and enhances PB2‐induced autophagy activation, thereby enhancing the ability of PB2 to protect liver injury in mice

Automatic matches of the figure's words to Homo sapiens gene names (unchecked): KEAP1, SHH, TLR4, NLRP3, TXNIP, SMO
Automatic matches of the figure's words to Mus musculus gene names (unchecked): Keap1, Nfe2l2, Shh, Tlr4, Nlrp3, Txnip, Smo
